MNXR182951: L-leucyl-tRNA(Leu):protein leucyltransferase

Reaction: Protein (MNXM733324) + L-Leucyl-tRNA (MNXM739507) = L-Leucyl-protein (MNXM738613) + a tRNALeu (MNXM90880)
Not balanced or not checked.
Compounds:
- Protein (MNXM733324; seedM:cpd11463)
- L-Leucyl-tRNA (MNXM739507; seedM:cpd12003)
- L-Leucyl-protein (MNXM738613; seedM:cpd12104)
- a tRNALeu (MNXM90880; metacycM:LEU-tRNAs), C28H34N11O21P3*, charge -3, SMILES [*]OP(=O)([O-])OC[C@H]1O[C@@H](N2C=CC(N)=NC2=O)[C@H](O)[C@@H]1OP(=O)([O-])OC[C@H]1O[C@@H](N2C=CC(N)=NC2=O)[C@H](O)[C@@H]1OP(=O)([O-])OC[C@H]1O[C@@H](N2C=NC3=C(N)N=CN=C32)[C@H](O)[C@@H]1O

The same reaction in each source database:
- ModelSEED rxn39425 (L-leucyl-tRNA(Leu):protein leucyltransferase): Protein + L-Leucyl-tRNA = tRNA(Leu) + L-Leucyl-protein
